Curated chemical-gene interactions, Comparative Toxicogenomics Database
Organism: Danio rerio

Effects on cell and tissue processes:
- the compound inhibits the reaction [Cisplatin results in increased positive regulation of epithelial cell apoptotic process], in Lateral Line System, Mechanoreceptors (PMID 22147442)

Compound: acetovanillone (MeSH C056165)
